Enoyl reductase TSC13 (TSC13, YDL015C, UniProt Q99190); also called Temperature-sensitive CSG2 suppressor protein 13, Trans-2-enoyl-CoA reductase

Organism: Saccharomyces cerevisiae S288C
EC: 1.3.1.93
Location: Endoplasmic reticulum membrane; Multi-pass membrane protein.
General function: Involved in oxidoreductase activity, acting on the CH-CH group of donors
Specific function: Component of the microsomal membrane bound fatty acid elongation system, which produces the 26-carbon very long chain fatty acids (VLCFA) from palmitate. Catalyzes the last step in each elongation cycle that lengthens palmitate by two carbon units. VLCFAs serve as precursors for ceramide and sphingolipids. Required for normal biogenesis of piecemeal microautophagy of the nucleus (PMN) bleps and vesicles during nutrient stress

Pathways:
Biosynthesis of unsaturated fatty acids (PW002403); Fatty acid elongation in mitochondria (PW002467); Biosynthesis of unsaturated fatty acids (ec01040); Fatty acid elongation in mitochondria (ec00062)

Metabolites:
NADPH; NADP

Gene Ontology:
Component: cytoplasm; cell part; membrane part; intrinsic to membrane; integral to membrane; intracellular part
Function: oxidoreductase activity; oxidoreductase activity, acting on the CH-CH group of donors; catalytic activity
Process: lipid metabolic process; metabolic process; primary metabolic process

References:
PMID 9169867, PMID 11113186, PMID 14562095, PMID 14562106, PMID 15958487, PMID 16847258